Pathway: 7,8-dihydroneopterin triphosphate biosynthesis
Organism: Coxiella burnetii (strain RSA 331 / Henzerling II)

Class: Cofactor biosynthesis

Sub-pathway: 7,8-dihydroneopterin triphosphate from GTP
Step 1 of 1: GTP cyclohydrolase 1, gene folE (COXBURSA331_A1153), UniProt A9NDB3, EC 3.5.4.16
  GTP + H2O = 7,8-dihydroneopterin 3'-triphosphate + formate + H(+) [RHEA:17473]
  Evidence for the pathway: by sequence model
